TNFRSF1A (tumor necrosis factor receptor superfamily, member 1A)
Signalling relations curated in SPIKE. Organism: Homo sapiens.

- Member of: DISC (complex); TNFR-Signalosome (complex); TNFR1-TNF ALPHA (complex); TNFR1 (complex); TNF-alpha induced complex I (complex)
- Upstream: CASP7 inhibits (-) TNFRSF1A by proteolytic processing [Ethell 2001, PMID 11755217]
- Upstream: LTA activates (+) TNFRSF1A by physical interaction [Dejardin 2002, PMID 12387745]
- Upstream: BAG4 inhibits (-) TNFRSF1A by physical interaction [Bradley 2008, PMID 18161752]
- Upstream: TNF activates (+) TNFRSF1A by physical interaction [Rath 1999, PMID 10634209] [Haake 2009, PMID 19442713] [Schall 1990, PMID 2158863]
- Downstream: TNFRSF1A regulates (effect not stated) RIPK3 by physical interaction [Yu 1999, PMID 10339433]
- Downstream: TNFRSF1A activates (+) RIPK1 by physical interaction [Hsu 1996, PMID 8612133]
- Downstream: TNFRSF1A activates (+) TRADD by physical interaction [Hsu 1995, PMID 7758105] [Hsu 1996, PMID 8565075]
- Interacts with: H4C9 (Y2H) [PMID 17145710]; ERAP1 (Y2H) [PMID 12189246]; DDOST (Y2H) [PMID 14743216, 17145710]; JAK1 [PMID 11801527]; PTK2 [PMID 12748169]; SLC1A5 (Y2H) [PMID 14743216, 17145710]; SLC25A3 (Y2H) [PMID 14743216, 17145710]; PRKDC (Y2H) [PMID 14743216, 17145710]; SSR4 (Y2H) [PMID 14743216, 17145710]; PIP4K2B (IP) [PMID 16713569]; H4C5 [PMID 14743216]; SUMO1 (IP) [PMID 16189514]; C1QBP (Y2H) [PMID 14743216, 17145710]; HSPA1A (Y2H) [PMID 14743216, 17145710]; RPS16 (Y2H) [PMID 14743216, 17145710]; ATP2A2 (Y2H) [PMID 14743216, 17145710]; CLTCL1 (Y2H) [PMID 14743216, 17145710]; FANCI [PMID 14743216]; RIPK1 (Y2H) [PMID 18329793]; SEC61A1 (Y2H) [PMID 14743216, 17145710]; TUBB6 (Y2H) [PMID 14743216, 17145710]; RPS27 (Y2H) [PMID 14743216, 17145710]; ATAD3A (IP) [PMID 14743216]; SEL1L (Y2H) [PMID 14743216, 17145710]; TRPC4AP (IP) [PMID 14585990, 16189514]
- Interacts with: NSMAF [PMID 17599063]; CAD (Y2H) [PMID 14743216, 17145710]; ATP1A1 (Y2H) [PMID 14743216, 17145710]; HSPA9 (Y2H) [PMID 14743216, 17145710]; BAG2 (Y2H) [PMID 14743216, 17145710]; BIRC2 (Y2H) [PMID 8943045, 17145710]; RPS27A [PMID 14743216]; LRRC59 (Y2H) [PMID 14743216, 17145710]; JAK2 [PMID 9510175]; HSPA1L (Y2H) [PMID 14743216, 17145710]; ATP5PF [PMID 14743216]; GTF2B [PMID 7675079]; FANCD2 (Y2H) [PMID 14743216, 17145710]; IKBKG (IP) [PMID 16189514]; CANX (Y2H) [PMID 14743216, 17145710]; MADD [PMID 12517920]; PTPN11 (IP) [PMID 16189514]; TUBB2B (Y2H) [PMID 14743216, 17145710]; HSPA6 (Y2H) [PMID 14743216, 17145710]; MON2 (Y2H) [PMID 14743216, 17145710]; CIP2A [PMID 14743216]; TRAF1 (IP) [PMID 16713569]; TRAF2 (IP) [PMID 7544915, 16713569]; TRAF6 [PMID 14743216]; RARS1 (Y2H) [PMID 14743216, 17145710]
- Interacts with: TNFRSF1A (Y2H) [PMID 7758105, 14743216]; TNFRSF1A (Y2H) [PMID 7758105, 14743216]; TTK [PMID 14743216]; TUBA3C (Y2H) [PMID 14743216, 17145710]; ACTG1 [PMID 14743216]; RPS3 (Y2H) [PMID 14743216, 17145710]; PTPN6 (IP) [PMID 16189514]; IPO8 (Y2H) [PMID 14743216, 17145710]; DNAJA3 (Y2H) [PMID 14743216, 17145710]; H3-4 (Y2H) [PMID 14743216, 17145710]; ITGA9 [PMID 14743216]; CALM3 (IP) [PMID 14743216]; RACK1 (IP) [PMID 16189514]; ATP5F1A (Y2H) [PMID 14743216, 17145710]; RIPK2 (IP) [PMID 16189514]; KRT1 (IP) [PMID 18067272]; LTA (IP) [PMID 16189514]; TIMM50 [PMID 14743216]; TUBB [PMID 14743216]; DNAJB12 (Y2H) [PMID 14743216, 17145710]; NDRG1 (IP) [PMID 17220478]; RUVBL1 (Y2H) [PMID 14743216, 17145710]; HSPA5 (Y2H) [PMID 14743216, 17145710]; HADHA (Y2H) [PMID 14743216, 17145710]; SNAP91 [PMID 14743216]
- Interacts with: AFG3L2 (Y2H) [PMID 14743216, 17145710]; TNF (Y2H) [PMID 2848815, 10634209, 14743216, 17145710]; PRKAB1 (IP) [PMID 17353931]; HAX1 (Y2H) [PMID 14743216, 17145710]; RPL23 (Y2H) [PMID 14743216, 17145710]; H4C15 (IP) [PMID 14743216]; NAP1L1 (Y2H) [PMID 14743216, 17145710]; PSMC6 (IP) [PMID 19490896]; CLTC (Y2H) [PMID 14743216, 17145710]; CASP7 (IP) [PMID 16189514]; EPPK1 (Y2H) [PMID 14743216, 17145710]; H2BC3 (Y2H) [PMID 14743216, 17145710]; GRB2 (IP) [PMID 16189514]; ATXN1 (Y2H) [PMID 16713569]; RPAIN (IP) [PMID 19524513]; HADH [PMID 14743216]; RCN2 (Y2H) [PMID 14743216, 17145710]; TUBB4A (IP) [PMID 14743216]; ERLEC1 [PMID 14743216]; CDIPT (Y2H) [PMID 14743216, 17145710]; PSMD2 (IP) [PMID 16189514]; UBA52 (Y2H) [PMID 14743216, 17145710]; UBC (IP) [PMID 14743216]; UBE2I (IP) [PMID 16713569]; MYL6 (Y2H) [PMID 14743216, 17145710]
- Interacts with: HSPA8 (IP) [PMID 14743216, 16189514]; XPOT (Y2H) [PMID 14743216, 17145710]; ACTB (Y2H) [PMID 17145710]; HSP90AA1 (IP) [PMID 16189514]; GCN1 (Y2H) [PMID 14743216, 17145710]; SLC25A5 (Y2H) [PMID 14743216, 17145710]; MYL12A (IP) [PMID 14743216]; MYO6 (Y2H) [PMID 14743216, 17145710]; SLC25A6 (Y2H) [PMID 14743216, 17145710]; DAP (IP) [PMID 16189514]; STAT1 (IP) [PMID 12748169, 16189514]; PFKL (IP) [PMID 14743216]; H2AC8 (Y2H) [PMID 14743216, 17145710]; PAAF1 (IP) [PMID 17353931]; OPTN [PMID 14743216]; MYH9 (Y2H) [PMID 14743216, 17145710]; TRADD (Y2H) [PMID 7758105, 8565075, 17145710]; MYH10 (Y2H) [PMID 14743216, 17145710]; PSMD6 (IP) [PMID 17353931]; PSMC4 (IP) [PMID 17353931]; DNAJA1 (Y2H) [PMID 14743216, 17145710]; SENP6 [PMID 14743216]